Ortholog: galectin-8
KEGG ortholog K06832
Symbol: LGALS8

## Functional classification
  KEGG Orthology (KO) > Brite Hierarchies > Protein families: genetic information processing > Membrane trafficking
  KEGG Orthology (KO) > Brite Hierarchies > Protein families: signaling and cellular processes > Lectins
  Membrane trafficking > Autophagy > Xenophagy > Other xenophagy associated proteins
  Lectins > S-type lectins (Galectins)

## Genes in model organisms
  Homo sapiens (human): LGALS8
  Mus musculus (house mouse): Lgals8
  Rattus norvegicus (rat): Lgals8
  Danio rerio (zebrafish): lgals8b, lgals8a

## References
  Su ZZ et al. Surface-epitope masking and expression cloning identifies the human prostate carcinoma tumor antigen gene PCTA-1 a member of the galectin gene family. Proc Natl Acad Sci U S A 93:7252-7 (1996) PMID:8692978
  Troncoso MF et al. Galectin-8: a matricellular lectin with key roles in angiogenesis. Glycobiology 24:907-14 (2014) doi:10.1093/glycob/cwu054
